Buserelin acetate (JAN/USAN)
KEGG drug D01831
Also called: Suprecur (TN)

[Properties]
Formula: C60H86N16O13. C2H4O2
Exact mass: 1298.6772
Mol weight: 1299.48

[Efficacy]
Anti-endometriosis, Gonadotropin-releasing hormone receptor agonist

[Targets]
GNRHR

[Pathways of the targets]
Neuroactive ligand-receptor interaction (hsa04080)
GnRH signaling pathway (hsa04912)

[Class]
Hormonal agent
DG01494  Gonadotropin-releasing hormone receptor agonist

[Classification]
Anatomical Therapeutic Chemical (ATC) classification > L ANTINEOPLASTIC AND IMMUNOMODULATING AGENTS > L02 ENDOCRINE THERAPY > L02A HORMONES AND RELATED AGENTS > L02AE Gonadotropin releasing hormone analogues > L02AE01 Buserelin
Therapeutic category of drugs in Japan > 2  Agents affecting individual organs > 24  Hormones > 249  Miscellaneous > 2499  Others
Drug groups > Hormonal agent > DG01494  Gonadotropin-releasing hormone receptor agonist > DG00729  Buserelin
Target-based classification of drugs > G Protein-coupled receptors > Rhodopsin family > Gonadotropin-releasing hormone > GNRHR

[Comment]
Same as: C13301
Therapeutic category: 2499
ATC code: L02AE01
Chemical structure group: DG00729
Product (DG00729): D01831<JP>

[Cross-references]
CAS: 68630-75-1
PubChem: 7848893
LigandBox: D01831
NIKKAJI: J364.877J
